Organism: Rhizobium johnstonii (strain DSM 114642 / LMG 32736 / 3841) (Rhizobium leguminosarum bv. viciae)

Member: Bifunctional protein GlmU, gene glmU (RL2381), UniProt Q1MGP8, EC 2.7.7.23, 2.3.1.157
  alpha-D-glucosamine 1-phosphate + acetyl-CoA = N-acetyl-alpha-D-glucosamine 1-phosphate + CoA + H(+) [RHEA:13725]
  N-acetyl-alpha-D-glucosamine 1-phosphate + UTP + H(+) = UDP-N-acetyl-alpha-D-glucosamine + diphosphate [RHEA:13509]
  Cofactors: Mg(2+)
  Location: Cytoplasm
  Function: Catalyzes the last two sequential reactions in the de novo biosynthetic pathway for UDP-N-acetylglucosamine (UDP-GlcNAc). The C-terminal domain catalyzes the transfer of acetyl group from acetyl coenzyme A to glucosamine-1-phosphate (GlcN-1-P) to produce N-acetylglucosamine-1-phosphate (GlcNAc-1-P), which is converted into UDP-GlcNAc by the transfer of uridine 5-monophosphate (from uridine 5-triphosphate), a reaction catalyzed by the N-terminal domain.
  Evidence for the pathway: by sequence model
Member: UDP-3-O-acylglucosamine N-acyltransferase, gene lpxD (RL2229), UniProt Q1MH46, EC 2.3.1.191
  a UDP-3-O-[(3R)-3-hydroxyacyl]-alpha-D-glucosamine + a (3R)-hydroxyacyl-[ACP] = a UDP-2-N,3-O-bis[(3R)-3-hydroxyacyl]-alpha-D-glucosamine + holo-[ACP] + H(+) [RHEA:53836]
  Function: Catalyzes the N-acylation of UDP-3-O-acylglucosamine using 3-hydroxyacyl-ACP as the acyl donor. Is involved in the biosynthesis of lipid A, a phosphorylated glycolipid that anchors the lipopolysaccharide to the outer membrane of the cell.
  Evidence for the pathway: by sequence model
Member: Lipid A 1-phosphatase, gene lpxE (RL4708), UniProt Q1MA49, EC 3.1.-.-
  Location: Cell inner membrane; Multi-pass membrane protein
  Function: Removes the 1-phosphate group from (tetraacyl) lipid A species, has no requirement for the Kdo(2) moiety of lipid A. Has no 4'-phosphatase activity. Reduces sensitivity of S.meliloti strain 1021 to the cationic antimicrobial peptide (CAMP) polymyxin B.
  Evidence for the pathway: curator inference (PMID:12869541)
Member: Lipid A galacturonosyltransferase RgtD, gene rgtD (RL0684), UniProt Q1MLH5, EC 2.4.1.-
  Location: Cell membrane; Multi-pass membrane protein
  Function: Involved in the modification of the lipopolysaccharide (LPS) lipid A moiety. Catalyzes the transfer of a galacturonic acid (GalA) residue to the 4'-position of 4'-dephosphorylated lipid A, using dodecaprenyl phosphate-GalA as the donor substrate. Acts before the other GalA transferases RgtA, RgtB and RgtC.
  Evidence for the pathway: experimental (PMID:22110131)

Pathway: LPS lipid A biosynthesis (bacterial outer membrane biogenesis) in Rhizobium johnstonii (strain DSM 114642 / LMG 32736 / 3841) (Rhizobium leguminosarum bv. viciae).
